Caption: The BCAA metabolic pathway. (A) The BCAA biosynthesis pathway. The substrates and enzymes catalysing each step are shown. Feedback inhibition by the end-product is indicated by a red line. The antagonistic effect of valine on the inhibition of TD by isoleucine is indicated by a green dotted line. The enzymes whose transcript level is increased in lib are shown in red. The numbers along the AGI gene code indicate the ratio of expression of that gene in lib versus the WT. (B) The BCAA degradation pathway. The substrates and enzymes catalysing each step are shown. The enzymes whose transcript level is decreased in lib are shown in blue. The numbers along the AGI gene code indicate the ratio of expression of that gene in lib versus the WT. In (A) and (B), the names of enzymes are boxed.
Paper: Partial deficiency of isoleucine impairs root development and alters transcript levels of the genes involved in branched-chain amino acid and glucosinolate metabolism in Arabidopsis . Hailan Yu, et al. J Exp Bot. 2013 Jan;64(2):599-612. PMC3542050, Fig. 7
Pathway figure: Partial deficiency of isoleucine impairs root development and alters transcript levels of the genes involved in branched-chain amino acid and glucosinolate metabolism in Arabidopsis
